Pathway figure: Specific intracellular signalling pathways are predicted to be abnormally activated in resting HD monocytes
Paper: RNA-Seq of Huntington’s disease patient myeloid cells reveals innate transcriptional dysregulation associated with proinflammatory pathway activation. James R. C. Miller, et al. Hum Mol Genet. 2016 Jul 15;25(14):2893-2904. PMC5181590, F3
Candidate Homo sapiens genes, from OCR of the figure and alias matching: CD14, TLR4, STAT3, MYC
Candidate Mus musculus genes, from OCR of the figure and alias matching: Cd14, Tlr4, Rela, Stat3, Myc, Relb

Caption: Specific intracellular signalling pathways are predicted to be abnormally activated in resting HD monocytes. IPA analysis of upstream regulators of gene transcription identified numerous signalling pathway components downstream of the TLR4 receptor which are predicted to be abnormally activated in resting HD monocytes. Upstream regulators with significantly inferred activation are shown in orange (darker colour = higher activation z-score). The activation z-score for each component is also shown (>2 or < −2 is considered to be significant).
